MNXR132192: protein-serine/threonine phosphatase

Reaction: SpoIIAA + phosphate = SpoIIAA-phosphorylated + H2O
Not balanced or not checked.
Compounds:
- SpoIIAA (MNXM169126; sabiorkM:29065)
- phosphate (MNXM9; chebi:43474), HO4P, charge -2, SMILES [H]OP(=O)([O-])[O-]
- SpoIIAA-phosphorylated (MNXM169127; sabiorkM:29066)
- H2O (WATER; mnx:WATER), H2O, charge 0, SMILES [H]O[H]
EC numbers: 3.1.3.16 (protein-serine/threonine phosphatase)

The same reaction in each source database:
- SABIO-RK 13635: H2O + SpoIIAA-phosphorylated = Phosphate + SpoIIAA
